methionine metabolism (BRENDA pathway; reactions matched in BKMS-react)

1. ATP + L-methionine + tRNAMet = AMP + diphosphate + L-methionyl-tRNAMet
   enzyme: methionine-tRNA ligase (EC 6.1.1.10) [Homo sapiens MARS1, MARS2; Mus musculus Mars1, Mars2; Saccharomyces cerevisiae S288C MES1, MSM1; Escherichia coli K-12 metG; Arabidopsis thaliana At4g13780, OVA1; Bacillus subtilis subsp. subtilis str. 168 metG]
   note: natural substrates
   ids: KEGG R03659; MetaCyc METHIONINE--TRNA-LIGASE-RXN; SABIO-RK 355; BRENDA BR40
2. betaine + L-homocysteine = dimethylglycine + L-methionine
   enzyme: betaine-homocysteine S-methyltransferase (EC 2.1.1.5) [Homo sapiens BHMT; Mus musculus Bhmt]
   note: natural substrates
   ids: KEGG R02821; MetaCyc 2.1.1.5-RXN; SABIO-RK 2687; BRENDA BR40558
3. 5-methyltetrahydropteroyltri-L-glutamate + L-homocysteine = tetrahydropteroyltri-L-glutamate + L-methionine
   enzyme: methionine synthase (EC 2.1.1.13) [Homo sapiens MTR; Mus musculus Mtr; Escherichia coli K-12 metH]; 5-methyltetrahydropteroyltriglutamate-homocysteine S-methyltransferase (EC 2.1.1.14) [Saccharomyces cerevisiae S288C MET6; Escherichia coli K-12 metE; Arabidopsis thaliana MS1, MS2, MS3; Bacillus subtilis subsp. subtilis str. 168 metE]
   note: natural substrates
   ids: KEGG R04405; MetaCyc HOMOCYSMET-RXN; BRENDA BR40568
4. succinyl-CoA + L-homoserine = CoA + O-succinyl-L-homoserine
   enzyme: homoserine O-succinyltransferase (EC 2.3.1.46) [Escherichia coli K-12 metAS]
   note: natural substrates
   ids: KEGG R01777; MetaCyc HOMSUCTRAN-RXN; SABIO-RK 1870; BRENDA BR44047
5. O4-succinyl-L-homoserine + L-cysteine = L-cystathionine + succinate
   enzyme: cystathionine gamma-synthase (EC 2.5.1.48) [Saccharomyces cerevisiae S288C STR2, YML082W; Escherichia coli K-12 metB]
   note: natural substrates
   ids: KEGG R02508,R03260; MetaCyc O-SUCCHOMOSERLYASE-RXN; SABIO-RK 3081; BRENDA BR47465
6. O-phospho-L-homoserine + L-cysteine = L-cystathionine + phosphate
   enzyme: cystathionine gamma-synthase (EC 2.5.1.48) [Saccharomyces cerevisiae S288C STR2, YML082W; Escherichia coli K-12 metB]
   note: natural substrates
   ids: MetaCyc CYSPH-RXN; SABIO-RK 13007; BRENDA BS354338
7. 5-(methylsulfanyl)-D-ribulose 1-phosphate = 5-(methylsulfanyl)-2,3-dioxopentyl phosphate + H2O
   enzyme: methylthioribulose 1-phosphate dehydratase (EC 4.2.1.109) [Homo sapiens APIP; Mus musculus Apip; Saccharomyces cerevisiae S288C MDE1; Arabidopsis thaliana At5g53850; Bacillus subtilis subsp. subtilis str. 168 mtnB]
   note: natural substrates
   ids: KEGG R07392; MetaCyc R145-RXN; BRENDA BR48756
8. alpha-ketomethiobutyrate + L-phenylalanine = L-methionine + phenylpyruvate
   enzyme: asparagine-oxo-acid transaminase (EC 2.6.1.14); glutamine-pyruvate transaminase (EC 2.6.1.15); tryptophan-phenylpyruvate transaminase (EC 2.6.1.28); branched-chain-amino-acid transaminase (EC 2.6.1.42) [Homo sapiens BCAT1, BCAT2; Mus musculus Bcat1, Bcat2; Saccharomyces cerevisiae S288C BAT1, BAT2; Escherichia coli K-12 ilvE; Arabidopsis thaliana BCAT1, BCAT2, BCAT3, BCAT5, BCAT6; Bacillus subtilis subsp. subtilis str. 168 ilvE, ilvK]; serine-pyruvate transaminase (EC 2.6.1.51) [Homo sapiens AGXT; Mus musculus Agxt; Arabidopsis thaliana AGT1]; aromatic-amino-acid transaminase (EC 2.6.1.57) [Saccharomyces cerevisiae S288C ARO8, ARO9; Escherichia coli K-12 tyrB]; phenylalanine(histidine) transaminase (EC 2.6.1.58); aromatic-amino-acid-glyoxylate transaminase (EC 2.6.1.60); glutamine-phenylpyruvate transaminase (EC 2.6.1.64) [Homo sapiens KYAT1; Mus musculus Kyat1]; methionine transaminase (EC 2.6.1.88) [Escherichia coli K-12 ybdL; Arabidopsis thaliana BCAT3, BCAT4, ISS1]
   note: natural substrates
   ids: MetaCyc RXN-7708; SABIO-RK 11201; BRENDA BS353571
9. 5-methyltetrahydrofolate + L-homocysteine = tetrahydrofolate + L-methionine
   enzyme: methionine synthase (EC 2.1.1.13) [Homo sapiens MTR; Mus musculus Mtr; Escherichia coli K-12 metH]; 5-methyltetrahydropteroyltriglutamate-homocysteine S-methyltransferase (EC 2.1.1.14) [Saccharomyces cerevisiae S288C MET6; Escherichia coli K-12 metE; Arabidopsis thaliana MS1, MS2, MS3; Bacillus subtilis subsp. subtilis str. 168 metE]
   note: natural substrates
   ids: KEGG R00946; MetaCyc HOMOCYSMETB12-RXN; SABIO-RK 1260; BRENDA BR40552
10. L-methionine (R)-sulfoxide + thioredoxin = L-methionine + thioredoxin disulfide + H2O
   enzyme: peptide-methionine (S)-S-oxide reductase (EC 1.8.4.11) [Homo sapiens MSRA; Mus musculus Msra; Saccharomyces cerevisiae S288C MXR1; Escherichia coli K-12 msrA; Arabidopsis thaliana MSRA1, MRSA2, MSRA3, MSR4, MSRA5; Bacillus subtilis subsp. subtilis str. 168 msrA]; peptide-methionine (R)-S-oxide reductase (EC 1.8.4.12) [Homo sapiens MSRB1, MSRB2, MSRB3; Mus musculus Msrb1, Msrb2, Msrb3; Saccharomyces cerevisiae S288C MXR2; Escherichia coli K-12 msrB; Arabidopsis thaliana MSRB1, MSRB2, MSRB3, MSRB4, MSRB5, MSRB6, MSRB7, MSRB8, MSRB9; Bacillus subtilis subsp. subtilis str. 168 msrB]; L-methionine (R)-S-oxide reductase (EC 1.8.4.14) [Homo sapiens MSRB1, MSRB2, MSRB3; Mus musculus Msrb1, Msrb2, Msrb3; Saccharomyces cerevisiae S288C YKL069W; Escherichia coli K-12 msrC]; thioredoxin-independent methionine sulfoxide reductases B (EC 1.8.4.B3)
   note: natural substrates
   ids: KEGG R07608; MetaCyc 1.8.4.14-RXN; SABIO-RK 16003; BRENDA BR48616
11. L-methionine + a 2-oxo carboxylate = 4-(methylsulfanyl)-2-oxobutanoate + an L-amino acid
   enzyme: methionine transaminase (EC 2.6.1.88) [Escherichia coli K-12 ybdL; Arabidopsis thaliana BCAT3, BCAT4, ISS1]
   note: natural substrates
   ids: KEGG R08618; BRENDA BR49829
12. S-adenosyl-L-methionine + DNA = S-adenosyl-L-homocysteine + DNA containing 5-methylcytosine
   enzyme: DNA (cytosine-5-)-methyltransferase (EC 2.1.1.37) [Homo sapiens DNMT3A, DNMT3B, DNMT1; Mus musculus Dnmt3a, Dnmt3b, Dnmt3c, Dnmt1; Escherichia coli K-12 dcm; Arabidopsis thaliana CMT1, CMT2, CMT3, DMT1, MET2, MET3, MET4, DRM1, DRM2; Bacillus subtilis subsp. subtilis str. 168 mtbP, ydiO, ydiP]
   note: see R04858; natural substrates, nucleotide
   ids: KEGG R00380; BRENDA BS319681
13. L-methionine + H2O = methanethiol + NH3 + 2-oxobutanoate
   enzyme: methionine gamma-lyase (EC 4.4.1.11) [Arabidopsis thaliana MGL]
   note: multi-step reaction (see R08635+R08637); natural substrates, multi-step reaction
   ids: KEGG R00654; MetaCyc METHIONINE-GAMMA-LYASE-RXN; SABIO-RK 1038; BRENDA BR3437
14. ATP + L-methionine + H2O = phosphate + diphosphate + S-adenosyl-L-methionine
   enzyme: methionine adenosyltransferase (EC 2.5.1.6) [Homo sapiens MAT1A, MAT2A; Mus musculus Mat1a, Mat2a; Saccharomyces cerevisiae S288C SAM1, SAM2; Escherichia coli K-12 metK; Arabidopsis thaliana SAM1, SAM2, METK3, METK4; Bacillus subtilis subsp. subtilis str. 168 metK]
   note: possibly intermediate (triphosphate, see [CPD:C00536]); natural substrates
   ids: KEGG R00177; MetaCyc S-ADENMETSYN-RXN; SABIO-RK 96; BRENDA BR47590
15. L-methionine + H2O + O2 = 4-methylsulfanyl-2-oxobutanoate + NH3 + H2O2
   enzyme: L-amino-acid oxidase (EC 1.4.3.2) [Homo sapiens IL4I1; Mus musculus Il4i1; Bacillus subtilis subsp. subtilis str. 168 yobN]; phenylalanine 2-monooxygenase (EC 1.13.12.9)
   note: natural substrates
   ids: KEGG R00648; SABIO-RK 1033; BRENDA BS259010
16. L-cystathionine + H2O = L-homocysteine + pyruvate + NH3
   enzyme: cystathionine beta-synthase (EC 4.2.1.22) [Homo sapiens CBS; Mus musculus Cbs; Saccharomyces cerevisiae S288C CYS4]; cystathionine gamma-lyase (EC 4.4.1.1) [Homo sapiens CTH; Mus musculus Cth; Saccharomyces cerevisiae S288C CYS3; Arabidopsis thaliana DES1; Bacillus subtilis subsp. subtilis str. 168 mccB]; cysteine-S-conjugate beta-lyase (EC 4.4.1.13) [Homo sapiens KYAT1, KYAT3; Mus musculus Kyat1, Kyat3; Saccharomyces cerevisiae S288C IRC7, STR3; Escherichia coli K-12 malY, metC; Arabidopsis thaliana At3g57050; Bacillus subtilis subsp. subtilis str. 168 patB, metC]; L-cysteine desulfidase (EC 4.4.1.28) [Escherichia coli K-12 metC; Arabidopsis thaliana LCD]; dimethylpropiothetin dethiomethylase (EC 4.4.1.3); cystathionine gamma-synthase (EC 2.5.1.48) [Saccharomyces cerevisiae S288C STR2, YML082W; Escherichia coli K-12 metB]; mimosinase (EC 3.5.1.61)
   note: natural substrates
   ids: KEGG R01286; MetaCyc CYSTATHIONINE-BETA-LYASE-RXN; SABIO-RK 1500,1501; BRENDA BR3446
17. 5-(methylsulfanyl)-2,3-dioxopentyl phosphate = 2-hydroxy-5-(methylsulfanyl)-3-oxopent-1-enyl phosphate
   enzyme: acireductone synthase (EC 3.1.3.77) [Homo sapiens ENOPH1; Mus musculus Enoph1; Saccharomyces cerevisiae S288C UTR4; Arabidopsis thaliana At5g53850]; ribulose-bisphosphate carboxylase (EC 4.1.1.39) [Arabidopsis thaliana rbcL]; phosphopyruvate hydratase (EC 4.2.1.11) [Homo sapiens ENO4, ENO1, ENO3, ENO2; Mus musculus Eno4, Eno1, Eno3, Eno2; Saccharomyces cerevisiae S288C ENO1, ENO2, ERR1, ERR2, ERR3; Escherichia coli K-12 eno; Arabidopsis thaliana ENO1, ENO2, ENO3; Bacillus subtilis subsp. subtilis str. 168 eno]; 2,3-diketo-5-methylthiopentyl-1-phosphate enolase (EC 5.3.2.5) [Bacillus subtilis subsp. subtilis str. 168 mtnW]
   note: the first step of two-step reaction (see R07395, R07393+R07394) in some species.; natural substrates
   ids: KEGG R07393; MetaCyc R82-RXN; BRENDA BR48754
18. S-adenosyl-L-homocysteine + H2O = L-homocysteine + adenosine
   enzyme: adenosylhomocysteinase (EC 3.3.1.1); S-adenosylhomocysteine deaminase (EC 3.5.4.28); adenosylhomocysteinase (EC 3.13.2.1) [Homo sapiens AHCY; Mus musculus Ahcy; Saccharomyces cerevisiae S288C SAH1; Arabidopsis thaliana SAHH1, SAHH2]
   note: multi-step reaction; natural substrates, multi-step reaction
   ids: KEGG R00192; MetaCyc ADENOSYLHOMOCYSTEINASE-RXN; SABIO-RK 738,8119; BRENDA BR16046
19. S-adenosyl-L-homocysteine + H2O = S-(5-deoxy-D-ribos-5-yl)-L-homocysteine + adenine
   enzyme: methylthioadenosine nucleosidase (EC 3.2.2.16) [Arabidopsis thaliana MTN1]; aminodeoxyfutalosine nucleosidase (EC 3.2.2.30); adenosylhomocysteine nucleosidase (EC 3.2.2.9) [Escherichia coli K-12 mtnN; Arabidopsis thaliana MTN2; Bacillus subtilis subsp. subtilis str. 168 mtnN]
   note: natural substrates
   ids: KEGG R00194; MetaCyc ADENOSYLHOMOCYSTEINE-NUCLEOSIDASE-RXN; SABIO-RK 740; BRENDA BR19231
20. S-adenosyl-L-methionine = S-adenosyl 3-(methylsulfanyl)propylamine + CO2
   enzyme: arginine decarboxylase (EC 4.1.1.19) [Escherichia coli K-12 adiA, speA; Arabidopsis thaliana ADC1, ADC2; Bacillus subtilis subsp. subtilis str. 168 speA]; adenosylmethionine decarboxylase (EC 4.1.1.50) [Homo sapiens AMD1; Mus musculus Amd1, Amd2; Saccharomyces cerevisiae S288C SPE2; Escherichia coli K-12 speD; Arabidopsis thaliana SAMDC1, SAMDC2, SAMDC3, SAMDC4; Bacillus subtilis subsp. subtilis str. 168 speH]
   note: natural substrates
   ids: KEGG R00178; MetaCyc SAMDECARB-RXN; SABIO-RK 731; BRENDA BR310
21. 3 S-adenosyl-L-methionine = 3 S-methyl-5'-thioadenosine + nicotianamine
   enzyme: nicotianamine synthase (EC 2.5.1.43) [Arabidopsis thaliana NAS1, NAS2, NAS3, NAS4]
   note: multi-step reaction; natural substrates, multi-step reaction
   ids: KEGG R00075; MetaCyc 2.5.1.43-RXN; BRENDA BR47667
22. S-adenosyl-L-methionine + L-homocysteine = methionine + S-adenosyl-L-homocysteine
   enzyme: homocysteine S-methyltransferase (EC 2.1.1.10) [Homo sapiens BHMT2; Mus musculus Bhmt2; Saccharomyces cerevisiae S288C MHT1, SAM4; Escherichia coli K-12 mmuM; Arabidopsis thaliana HMT-1, HMT-2, HMT3; Bacillus subtilis subsp. subtilis str. 168 ybgG, yitJ]; methionine synthase (EC 2.1.1.13) [Homo sapiens MTR; Mus musculus Mtr; Escherichia coli K-12 metH]; 5-methyltetrahydropteroyltriglutamate-homocysteine S-methyltransferase (EC 2.1.1.14) [Saccharomyces cerevisiae S288C MET6; Escherichia coli K-12 metE; Arabidopsis thaliana MS1, MS2, MS3; Bacillus subtilis subsp. subtilis str. 168 metE]; selenocysteine Se-methyltransferase (EC 2.1.1.280)
   note: natural substrates
   ids: KEGG R00650; MetaCyc HOMOCYSTEINE-S-METHYLTRANSFERASE-RXN; SABIO-RK 1035; BRENDA BS289526,BS419713
23. S-adenosyl-L-methionine + H2O = adenosine + L-methionine + H+
   enzyme: S-adenosyl-L-methionine hydroxide adenosyltransferase (EC 2.5.1.B21); (R)-S-adenosyl-L-methionine hydrolase (adenosine-forming) (EC 3.13.2.3)
   note: natural substrates
   ids: BRENDA BR49470
24. 2-hydroxy-5-(methylsulfanyl)-3-oxopent-1-enyl phosphate + H2O = 1,2-dihydroxy-5-(methylsulfanyl)pent-1-en-3-one + phosphate
   enzyme: acireductone synthase (EC 3.1.3.77) [Homo sapiens ENOPH1; Mus musculus Enoph1; Saccharomyces cerevisiae S288C UTR4; Arabidopsis thaliana At5g53850]; 2-hydroxy-3-keto-5-methylthiopentenyl-1-phosphate phosphatase (EC 3.1.3.87) [Bacillus subtilis subsp. subtilis str. 168 mtnX]
   note: the second step of two-step reaction (see R07395, R07393+R07394); natural substrates
   ids: KEGG R07394; MetaCyc R83-RXN; BRENDA BR48755
25. S-(5-deoxy-D-ribos-5-yl)-L-homocysteine = L-homocysteine + (4S)-4,5-dihydroxypentan-2,3-dione
   enzyme: S-ribosylhomocysteine lyase (EC 4.4.1.21) [Escherichia coli K-12 luxS; Bacillus subtilis subsp. subtilis str. 168 luxS]
   note: natural substrates
   ids: KEGG R01291; MetaCyc RIBOSYLHOMOCYSTEINASE-RXN; SABIO-RK 6873; BRENDA BR48539,BS371157
26. S-methyl-5'-thioadenosine + H2O = S-methyl-5-thio-D-ribose + adenine
   enzyme: methylthioadenosine nucleosidase (EC 3.2.2.16) [Arabidopsis thaliana MTN1]; adenosylhomocysteine nucleosidase (EC 3.2.2.9) [Escherichia coli K-12 mtnN; Arabidopsis thaliana MTN2; Bacillus subtilis subsp. subtilis str. 168 mtnN]
   note: natural substrates
   ids: KEGG R01401; MetaCyc METHYLTHIOADENOSINE-NUCLEOSIDASE-RXN; SABIO-RK 1593; BRENDA BR19228,BR53084
27. S-methyl-5'-thioadenosine + phosphate = adenine + S-methyl-5-thio-alpha-D-ribose 1-phosphate
   enzyme: adenosylhomocysteine nucleosidase (EC 3.2.2.9) [Escherichia coli K-12 mtnN; Arabidopsis thaliana MTN2; Bacillus subtilis subsp. subtilis str. 168 mtnN]; purine-nucleoside phosphorylase (EC 2.4.2.1) [Homo sapiens LACC1, PNP; Mus musculus Lacc1, Pnp; Saccharomyces cerevisiae S288C PNP1; Escherichia coli K-12 deoD, pgeF, ppnP, xapA; Bacillus subtilis subsp. subtilis str. 168 deoD, pgeF, punA]; S-methyl-5'-thioadenosine phosphorylase (EC 2.4.2.28) [Homo sapiens LACC1, MTAP; Mus musculus Lacc1, Mtap; Saccharomyces cerevisiae S288C MEU1; Escherichia coli K-12 pgeF]
   note: natural substrates
   ids: KEGG R01402; MetaCyc 5-METHYLTHIOADENOSINE-PHOSPHORYLASE-RXN; SABIO-RK 1594; BRENDA BR47472,BS354415
28. 1,2-dihydroxy-5-(methylsulfanyl)pent-1-en-3-one + O2 = 4-(methylsulfanyl)-2-oxobutanoate + formate
   enzyme: acireductone dioxygenase (Ni2+-requiring) (EC 1.13.11.53) [Homo sapiens ADI1; Mus musculus Adi1; Saccharomyces cerevisiae S288C ADI1; Arabidopsis thaliana ARD1, ARD2, ARD3, ARD4; Bacillus subtilis subsp. subtilis str. 168 mtnD]; acireductone dioxygenase [iron(II)-requiring] (EC 1.13.11.54) [Homo sapiens ADI1; Mus musculus Adi1; Saccharomyces cerevisiae S288C ADI1; Arabidopsis thaliana ARD1, ARD2, ARD3, ARD4; Bacillus subtilis subsp. subtilis str. 168 mtnD]
   note: natural substrates
   ids: KEGG R07364; MetaCyc R147-RXN; BRENDA BR48660
29. ATP + S-methyl-5-thio-D-ribose = ADP + S-methyl-5-thio-alpha-D-ribose 1-phosphate
   enzyme: S-methyl-5-thioribose kinase (EC 2.7.1.100) [Arabidopsis thaliana MTK; Bacillus subtilis subsp. subtilis str. 168 mtnK]
   note: natural substrates
   ids: KEGG R04143; MetaCyc 5-METHYLTHIORIBOSE-KINASE-RXN; SABIO-RK 3864; BRENDA BR47714,BS356940
30. S-methyl-5-thio-alpha-D-ribose 1-phosphate = S-methyl-5-thio-D-ribulose 1-phosphate
   enzyme: S-methyl-5-thioribose-1-phosphate isomerase (EC 5.3.1.23) [Homo sapiens MRI1; Mus musculus Mri1; Saccharomyces cerevisiae S288C MRI1; Arabidopsis thaliana At2g05830; Bacillus subtilis subsp. subtilis str. 168 mtnA]
   note: natural substrates
   ids: KEGG R04420; MetaCyc 5.3.1.23-RXN; BRENDA BR230,BS1040
Gene names in square brackets are Swiss-Prot proteins with that EC number.